Caption: Epithelial SC compartments in the mammalian intestine and the skin and Wnt signaling in SCs. A: The intestinal crypt-villus unit. Intestinal epithelial SCs are thought to reside at the base of the crypt, either in the +4 position counting from the bottom of the crypt (brown) directly above the Paneth cells (gray), or as CBC cells (red) located between the Paneth cells. Recent evidence demonstrates that Lgr5 marks these rapidly cycling CBC cells, which can both self-renew and give rise to TA progenitor cells (yellow). The intestinal TA cells differentiate into four lineages—long-lived Paneth cells (gray) that occupy the base of the crypt and the enteroendocrine cells (blue), goblet cells (purple). and enterocytes (green) that move upwards and cover the villus. B: The skin. Three distinct niches for multipotent epidermal SCs exist—the bulge region of the HF, the base of the SG, and the basal layer of the IFE. SCs of these niches (red) are essential for the self-renewal of their pertinent tissue during normal homeostasis. The IFE SCs give rise to rapidly cycling keratinocytes that differentiate while moving upward to form the spinous layer, granular layer, and stratum corneum. Sebocyte SCs reside near the base of the SG. They give rise to proliferative progeny that differentiates into lipid-filled sebocytes. SCs of the HF are located within the bulge area. After the first and all subsequent hair cycles, bulge cells generate cells of the outer root sheath (ORS), which is thought to contain SCs that continue to migrate down to the follicle base and fuel the proliferative compartment of TA cells located at the base of the hair (matrix cells, blue) and adjacent to the dermal papilla (DP, purple). Matrix cells differentiate to form the various layers of the inner root sheath (IRS) and the hair shaft (HS). Lgr5+ve rapidly cycling cells reside in the bulge and the ORS of the growing HF and give rise to all of the newly formed cells of HF. C: Canonical Wnt signaling in SCs. SCs in the intestine and the skin are regulated by Wnt signaling. Wnt ligands bind to the Frizzled/LRP co-receptor complex and activate the canonical signaling pathway. Axin is recruited to the plasma membrane resulting in the inactivation of the APC destruction complex and subsequent stabilization of β-catenin. β-catenin translocates to the nucleus, where it binds Tcf transcription factors, thus activating the Wnt target gene Lgr5. Lgr5 encodes a seven-transmembrane protein with a large extracellular domain for ligand binding and a short cytoplasmic tail for coupling to G proteins.
Paper: Wnt Signaling, Lgr5, and Stem Cells in the Intestine and Skin. Andrea Haegebarth, et al. Am J Pathol. 2009 Mar;174(3):715-721. PMC2665733, Figure 1
Pathway figure: Epithelial SC compartments in the mammalian intestine and the skin and Wnt signaling in SCs
